A KEGG ortholog group

Reactions catalysed
  Stearoyl-CoA + 2 Ferrocytochrome b5 + Oxygen + 2 H+ <=> Oleoyl-CoA + 2 Ferricytochrome b5 + 2 H2O (R02222)
  Palmitoyl-CoA + 2 Ferrocytochrome b5 + Oxygen + 2 H+ <=> Palmitoleoyl-CoA + 2 Ferricytochrome b5 + 2 H2O (R12173)

Pathways
  Biosynthesis of unsaturated fatty acids (map01040)
  Metabolic pathways (map01100)
  Fatty acid metabolism (map01212)
  PPAR signaling pathway (map03320)
  AMPK signaling pathway (map04152)
  Longevity regulating pathway - worm (map04212)
  Alcoholic liver disease (map04936)

Diseases
  Deafness, autosomal dominant (H00604)

Functional classification
  KEGG Orthology (KO) > Brite Hierarchies > Protein families: metabolism > Lipid biosynthesis proteins
  Enzymes > 1. Oxidoreductases > 1.14  Acting on paired donors, with incorporation or reduction of molecular oxygen > 1.14.19  With oxidation of a pair of donors resulting in the reduction of O2 to two molecules of water > 1.14.19.1  stearoyl-CoA 9-desaturase
  Lipid biosynthesis proteins > Desaturase > First

The ortholog described above: stearoyl-CoA desaturase (Delta-9 desaturase)
KEGG ortholog K00507
Symbol: SCD, desC
EC: 1.14.19.1

Genes in model organisms
  Homo sapiens (human): SCD, SCD5
  Mus musculus (house mouse): Scd1, Scd2, Scd3, Scd4
  Drosophila melanogaster (fruit fly): CG15531, Desat1, Desat2, Fad2, CG8630, CG9743, CG9747
  Caenorhabditis elegans (nematode): fat-7, fat-6, fat-5
  Saccharomyces cerevisiae (budding yeast): OLE1
  Rattus norvegicus (rat): Scd, Scd4, Scd3, Scd2
  Danio rerio (zebrafish): scd, scdb
  Schizosaccharomyces pombe (fission yeast): ole1
  Pseudomonas aeruginosa PAO1: desA

Cross-references
  COG: COG1398
  GO: 0004768

References
  Wang J et al. Characterization of HSCD5, a novel human stearoyl-CoA desaturase unique to primates. Biochem Biophys Res Commun 332:735-42 (2005) doi:10.1016/j.bbrc.2005.05.013
  Zhang L et al. Human stearoyl-CoA desaturase: alternative transcripts generated from a single gene by usage of tandem polyadenylation sites. Biochem J 340 ( Pt 1):255-64 (1999)
  Stukey JE et al. The OLE1 gene of Saccharomyces cerevisiae encodes the delta 9 fatty acid desaturase and can be functionally replaced by the rat stearoyl-CoA desaturase gene. J Biol Chem 265:20144-9 (1990) PMID:1978720
